L-rhamnose degradation: steps and enzymes across species

Class: Carbohydrate degradation. Curated in 81 organisms.

Members:
- L-rhamnose 1-dehydrogenase (NAD(P)(+)) (EC 1.1.1.378), 2 proteins: L-rhamnofuranose + NAD(+) = L-rhamnono-1,4-lactone + NADH + H(+); L-rhamnofuranose + NADP(+) = L-rhamnono-1,4-lactone + NADPH + H(+)
- 2-dehydro-3-deoxy-L-rhamnonate dehydrogenase (NAD(+)) (EC 1.1.1.401), 2 proteins: 2-dehydro-3-deoxy-L-rhamnonate + NAD(+) = 2,4-didehydro-3-deoxy-L-rhamnonate + NADH + H(+)
- Lactaldehyde dehydrogenase (EC 1.2.1.22, 1.2.1.21), 1 protein: (S)-lactaldehyde + NAD(+) + H2O = (S)-lactate + NADH + 2 H(+); glycolaldehyde + NAD(+) + H2O = glycolate + NADH + 2 H(+)
- 2,4-didehydro-3-deoxy-L-rhamnonate hydrolase (EC 3.7.1.26), 1 protein: 2,4-didehydro-3-deoxy-L-rhamnonate + H2O = (S)-lactate + pyruvate + H(+)
- L-rhamnonate dehydratase (EC 4.2.1.90), 1 protein: L-rhamnonate = 2-dehydro-3-deoxy-L-rhamnonate + H2O
- L-rhamnose 1-dehydrogenase (NADP(+)) (EC 1.1.1.377), 1 protein: L-rhamnofuranose + NADP(+) = L-rhamnono-1,4-lactone + NADPH + H(+)
- L-rhamnose mutarotase (EC 5.1.3.32), 1 protein: alpha-L-rhamnose = beta-L-rhamnose

Sub-pathway: glycerone phosphate from L-rhamnose
Step 1 of 3:
- L-rhamnose isomerase (EC 5.3.1.14), 71 proteins: L-rhamnopyranose = L-rhamnulose
- Bifunctional enzyme RhaA/RhaB (EC 2.7.1.5, 5.3.1.14), 1 protein: L-rhamnulose + ATP = L-rhamnulose 1-phosphate + ADP + H(+); L-rhamnopyranose = L-rhamnulose
Step 2 of 3:
- Rhamnulokinase (EC 2.7.1.5), 63 proteins: L-rhamnulose + ATP = L-rhamnulose 1-phosphate + ADP + H(+)
- L-Rhamnulokinase (EC 2.7.1.5), 1 protein: L-rhamnulose + ATP = L-rhamnulose 1-phosphate + ADP + H(+)
- Bifunctional enzyme RhaA/RhaB (EC 2.7.1.5, 5.3.1.14), 1 protein: L-rhamnulose + ATP = L-rhamnulose 1-phosphate + ADP + H(+); L-rhamnopyranose = L-rhamnulose
Step 3 of 3:
- Rhamnulose-1-phosphate aldolase (EC 4.1.2.19), 65 proteins: L-rhamnulose 1-phosphate = (S)-lactaldehyde + dihydroxyacetone phosphate
- Putative rhamnulose-1-phosphate aldolase (EC 4.1.2.19), 1 protein: L-rhamnulose 1-phosphate = (S)-lactaldehyde + dihydroxyacetone phosphate
